MNXR204276: reaction in the MetaNetX namespace

Reaction: PMF [side 1] + Atorvastatin-ether-glucuronide -G1 [side 1] = PMF [side 2] + Atorvastatin-ether-glucuronide -G1 [side 2]
Mass and charge balanced. Transport between compartments.

The same reaction in each source database:
- VMH ATVETHGLUCt2: h [extracellular] + atorvastatin-ether-glucuronide -G1 [extracellular] => h [cytosol] + atorvastatin-ether-glucuronide -G1 [cytosol]
- VMH ATVETHGLUCt2pp: h [periplasm] + atorvastatin-ether-glucuronide -G1 [periplasm] => h [cytosol] + atorvastatin-ether-glucuronide -G1 [cytosol]
